González-Domenech2012_MetabolicNetwork_iCG238 (BioModels MODEL1110130000): genome-scale metabolic model of Blattabacterium cuenoti
This model is from the article:
Metabolic stasis in an ancient symbiosis: genome-scale metabolic networks from two Blattabacterium cuenoti strains, primary endosymbionts of cockroaches
Carmen M González-Domenech, Eugeni Belda, Rafael Patiño-Navarrete, Andrés Moya, Juli Peretó and Amparo Latorre BMC Microbiology 2012, 12(Suppl 1):S5; DOI:
Cockroaches are terrestrial insects that strikingly eliminate waste nitrogen as ammonia instead of uric acid. Blattabacterium cuenoti (Mercier 1906) strains Bge and Pam are the obligate primary endosymbionts of the cockroaches Blattella germanica and Periplaneta americana, respectively. The genomes of both bacterial endosymbionts have recently been sequenced, making possible a genome-scale constraint-based reconstruction of their metabolic networks. The mathematical expression of a metabolic network and the subsequent quantitative studies of phenotypic features by Flux Balance Analysis (FBA) represent an efficient functional approach to these uncultivable bacteria. Results
We report the metabolic models of Blattabacterium strains Bge (iCG238) and Pam (iCG230), comprising 296 and 289 biochemical reactions, associated with 238 and 230 genes, and 364 and 358 metabolites, respectively. Both models reflect both the striking similarities and the singularities of these microorganisms. FBA was used to analyze the properties, potential and limits of the models, assuming some environmental constraints such as aerobic conditions and the net production of ammonia from these bacterial systems, as has been experimentally observed. In addition, in silico simulations with the iCG238 model have enabled a set of carbon and nitrogen sources to be defined, which would also support a viable phenotype in terms of biomass production in the strain Pam, which lacks the first three steps of the tricarboxylic acid cycle. FBA reveals a metabolic condition that renders these enzymatic steps dispensable, thus offering a possible evolutionary explanation for their elimination. We also confirm, by computational simulations, the fragility of the metabolic networks and their host dependence. Conclusions
The minimized Blattabacterium metabolic networks are surprisingly similar in strains Bge and Pam, after 140 million years of evolution of these endosymbionts in separate cockroach lineages. FBA performed on the reconstructed networks from the two bacteria helps to refine the functional analysis of the genomes enabling us to postulate how slightly different host metabolic contexts drove their parallel evolution.

The model has 419 reactions, 411 metabolites and 238 genes. Metabolites by compartment: cytosol 317, extraorganism 94.

Subsystems (reactions, genes):
- Nucleotide Salvage Pathway: 69, 17
- Cofactor and Prosthetic Group Biosynthesis: 60, 44
- Exchange and demand reactions: 47, 0
- Transport, Extracellular: 44, 7
- Cell Envelope Biosynthesis: 21, 18
- Purine and Pyrimidine Biosynthesis: 19, 15
- Tyrosine, Tryptophan, and Phenylalanine Metabolism: 19, 18
- Membrane Lipid Metabolism: 16, 15
- Valine, Leucine, and Isoleucine Metabolism: 15, 11
- Arginine and Proline Metabolism: 13, 12
- Threonine and Lysine Metabolism: 12, 12
- Histidine Metabolism: 10, 9
- Oxidative Phosphorylation: 9, 16
- Glycolysis/Gluconeogenesis: 9, 11
- Citric Acid Cycle: 8, 15
- Cysteine Metabolism: 7, 7
- Methionine Metabolism: 6, 3
- Folate Metabolism: 5, 6
- Pentose Phosphate Pathway: 5, 5
- Reactions with no subsystem: 3, 2
- Unassigned: 3, 2
- Anaplerotic reactions: 3, 3
- Glycine and Serine Metabolism: 3, 3
- Alanine and Aspartate Metabolism: 2, 1
- Glutamate metabolism: 2, 2
- Cofactor Metabolism: 2, 2
- Fructose and Mannose Metabolism: 2, 2
- Putative Transporters: 1, 0
- Urea cycle/amino group metabolism: 1, 1
- Alternate Carbon Metabolism: 1, 1
- Nucleotide Sugar Metabolism: 1, 0
- Thiamine Metabolism: 1, 1

Biomass reaction BiomassBge: 0.488 L-Alanine_C3H7NO2 + 0.001 AMP_C10H12N5O7P + 0.281 L-Arginine_C6H15N4O2 + 0.229 L-Asparagine_C4H8N2O3 + 0.229 L-Aspartate_C4H6NO4 + 45.7318 ATP_C10H12N5O13P3 + 6e-06 Coenzyme A_C21H32N7O16P3S + 0.126 CTP_C9H12N3O14P3 + 0.087 L-Cysteine_C3H7NO2S + 0.0365 dATP_C10H12N5O12P3 + 0.0135 dCTP_C9H12N3O13P3 + 0.0135 dGTP_C10H12N5O13P3 + 0.0365 dTTP_C10H13N2O14P3 + 1e-05 Flavin adenine dinucleotide oxidized_C27H31N9O15P2 + 0.25 L-Glutamine_C5H10N2O3 + 0.25 L-Glutamate_C5H8NO4 + 0.582 Glycine_C2H5NO2 + 0.203 GTP_C10H12N5O14P3 + 45.5608 H2O_H2O + 0.09 L-Histidine_C6H9N3O2 + 0.276 L-Isoleucine_C6H13NO2 + 0.428 L-Leucine_C6H13NO2 + 0.326 L-Lysine_C6H15N2O2 + 0.146 L-Methionine_C5H11NO2S + 0.00215 Nicotinamide adenine dinucleotide_C21H26N7O14P2 + 5e-05 Nicotinamide adenine dinucleotide - reduced_C21H27N7O14P2 + 0.00013 Nicotinamide adenine dinucleotide phosphate_C21H25N7O17P3 + 0.0004 Nicotinamide adenine dinucleotide phosphate - reduced_C21H26N7O17P3 + 0.001935 Phosphatidylethanolamine (Blattabacterium Blattella germanica)_C1936H3748N50O400P50 + 0.0276 Peptidoglycan subunit of Blattabacterium Blattella germanica_C40H62N8O21 + 0.176 L-Phenylalanine_C9H11NO2 + 0.21 L-Proline_C5H9NO2 + 5.2e-05 phosphatidylserine (Blattabacterium Blattella germanica)_C1986H3698N50O500P50 + 0.035 Putrescine_C4H14N2 + 0.205 L-Serine_C3H7NO3 + 0.000223 5,6,7,8-Tetrahydrofolate + 0.000223 Thiamine diphosphate_C12H16N4O7P2S + 0.241 L-Threonine_C4H9NO3 + 0.054 L-Tryptophan_C11H12N2O2 + 0.131 L-Tyrosine_C9H11NO3 + 0.136 UTP_C9H11N2O15P3 + 0.402 L-Valine_C5H11NO2 => 45.5608 ADP_C10H12N5O10P2 + 45.5603 H+_H + 45.5628 Phosphate_HO4P + 0.7302 Diphosphate_HO7P2